RAC1 (Homo sapiens): relations recorded in NCI Pathway Interaction Database
Pathway Commons derived these pairs by rule from the database's reactions. Any PMIDs belong to those reactions, and may not test the pair.

RAC1 has its state changed by ARHGEF2 [PMID 7753201, 7980444, 8276860, 8297393, 8352776, 8643598 and 60 more]; ARHGEF25 [PMID 7479768, 7721814, 7753201, 7980444, 8276860, 8297393 and 160 more]; DEF6 [PMID 7479768, 7721814, 7753201, 7980444, 8276860, 8297393 and 160 more]; DOCK2 [PMID 7479768, 7721814, 7753201, 7980444, 8276860, 8297393 and 162 more]; DOCK6 [PMID 7479768, 7721814, 7753201, 7980444, 8276860, 8297393 and 162 more]; MCF2 [PMID 7479768, 7721814, 7753201, 7980444, 8276860, 8297393 and 163 more]; NGEF [PMID 7479768, 7721814, 7753201, 7980444, 8276860, 8297393 and 161 more]; PREX1 [PMID 7479768, 7721814, 7753201, 7980444, 8276860, 8297393 and 161 more]; PREX2 [PMID 7479768, 7721814, 7753201, 7980444, 8276860, 8297393 and 160 more]; RAP1GDS1 [PMID 7753201, 7980444, 8276860, 8297393, 8352776, 8643598 and 59 more]; RASGRF2 [PMID 7479768, 7721814, 7753201, 7980444, 8276860, 8297393 and 161 more]; SPATA13 [PMID 7479768, 7721814, 7753201, 7980444, 8276860, 8297393 and 160 more]; TIAM2 [PMID 7479768, 7721814, 7753201, 7980444, 8276860, 8297393 and 161 more].